A lipid-related gene of Rattus norvegicus (LIPID MAPS Proteome Database).

Similarity: Belongs to the PREY family
Similarity: Contains 1 TRM112 domain
Subcellular Location: Mitochondrion .
GO process: GPI anchor biosynthetic process (ISS); positive regulation of metabolic process (ISS)
GO component: endoplasmic reticulum membrane (ISS); glycosylphosphatidylinositol-N-acetylglucosaminyltransferase (GPI-GnT) complex (ISS); mitochondrion (IEA)
Domains: Uncharacterised protein family UPF0434/Trm112

Together, these records describe Pigy, phosphatidylinositol glycan anchor biosynthesis, class Y (Rattus norvegicus).